Reactive Oxygen Species (part 4 of 19)
Homo sapiens, Comparative Toxicogenomics Database, MeSH D017382

- Acetylcysteine inhibits the reaction [Reactive Oxygen Species affects the localization of TP53 protein] (PMID 26884717)
- Acetylcysteine inhibits the reaction [TP53 protein results in increased abundance of Reactive Oxygen Species] (PMID 15059885)
- [chromium hexavalent ion results in increased abundance of Reactive Oxygen Species] which results in increased activity of TP53 protein (PMID 22886373)
- Cyclosporine inhibits the reaction [Reactive Oxygen Species affects the localization of TP53 protein] (PMID 26884717)
- pifithrin inhibits the reaction [Reactive Oxygen Species affects the localization of TP53 protein] (PMID 26884717)
- sanglifehrin A inhibits the reaction [Reactive Oxygen Species affects the localization of TP53 protein] (PMID 26884717)
- [Sulindac results in increased abundance of Reactive Oxygen Species] which results in increased activity of TP53 protein (PMID 17136320)
- TP53 protein inhibits the reaction [USP39 protein inhibits the reaction [Cisplatin results in increased abundance of Reactive Oxygen Species]] (PMID 34822033)
- TP53 protein promotes the reaction [2-(2-amino-3-methoxyphenyl)-4H-1-benzopyran-4-one results in increased abundance of Reactive Oxygen Species] (PMID 15880691)
- TP53 protein promotes the reaction [Copper results in increased abundance of Reactive Oxygen Species] (PMID 15880691)
- TP53 protein promotes the reaction [Zinc results in increased abundance of Reactive Oxygen Species] (PMID 15880691)
- TP53 protein results in increased abundance of Reactive Oxygen Species (PMID 15059885)
- TRAP1 protein results in increased abundance of Reactive Oxygen Species (PMID 16927372)
- TXN protein inhibits the reaction [Indomethacin results in increased abundance of Reactive Oxygen Species] (PMID 17654042)
- TXN protein inhibits the reaction [Oxygen results in increased chemical synthesis of Reactive Oxygen Species] (PMID 20812253)
- TXNRD1 protein results in decreased abundance of Reactive Oxygen Species (PMID 29416738)
- [TYR protein affects the susceptibility to caffeic acid phenethyl ester] which affects the abundance of Reactive Oxygen Species (PMID 20685355)
- UCP2 protein results in increased abundance of Reactive Oxygen Species (PMID 12858170)
- UROD protein results in decreased abundance of Reactive Oxygen Species (PMID 21270338)
- USP39 protein inhibits the reaction [Cisplatin results in increased abundance of Reactive Oxygen Species] (PMID 34822033)
- VDAC1 inhibits the reaction [ME-344 results in increased abundance of Reactive Oxygen Species] (PMID 32546528)
- VDAC2 inhibits the reaction [ME-344 results in increased abundance of Reactive Oxygen Species] (PMID 32546528)
- [Arsenic results in increased abundance of Reactive Oxygen Species] which results in increased expression of VEGFA mRNA (PMID 21687637)
- [cobaltous chloride results in increased chemical synthesis of Reactive Oxygen Species] which results in increased expression of VEGFA mRNA (PMID 13679210)
- [Hydrogen Peroxide results in increased abundance of Reactive Oxygen Species] which results in increased expression of VEGFA mRNA (PMID 24489904)
- VEGFA protein results in increased abundance of Reactive Oxygen Species (PMID 12855698)
- [Hydrogen Peroxide results in increased abundance of Reactive Oxygen Species] which results in increased expression of WNT1 mRNA (PMID 24489904)
- Acetylcysteine inhibits the reaction [XBP1 protein inhibits the reaction [Arsenic Trioxide results in increased abundance of Reactive Oxygen Species]] (PMID 21138464)
- Acetylcysteine inhibits the reaction [XBP1 protein inhibits the reaction [Hydrogen Peroxide results in increased abundance of Reactive Oxygen Species]] (PMID 21138464)
- XBP1 protein inhibits the reaction [Arsenic Trioxide results in increased abundance of Reactive Oxygen Species] (PMID 21138464)
- XBP1 protein inhibits the reaction [Hydrogen Peroxide results in increased abundance of Reactive Oxygen Species] (PMID 21138464)
- XDH protein promotes the reaction [Fructose results in increased abundance of Reactive Oxygen Species] (PMID 19158351)
- [[Bortezomib co-treated with Butyrates] results in increased abundance of Reactive Oxygen Species] which results in decreased expression of XIAP protein (PMID 15173093)
- [[Bortezomib co-treated with Vorinostat] results in increased abundance of Reactive Oxygen Species] which results in decreased expression of XIAP protein (PMID 15173093)
- [sanguinarine results in increased chemical synthesis of Reactive Oxygen Species] which results in decreased expression of XIAP protein (PMID 23660334)
- [Sulindac results in increased abundance of Reactive Oxygen Species] which results in decreased expression of XIAP protein (PMID 17136320)
- Ascorbic Acid inhibits the reaction [Reactive Oxygen Species results in decreased expression of XRCC1 protein] (PMID 16124896)
- [Fenretinide results in increased abundance of Reactive Oxygen Species] which results in decreased expression of XRCC1 protein (PMID 16124896)

Effects on cell and tissue processes:
- Acetylcysteine inhibits the reaction [[sanguinarine results in increased chemical synthesis of Reactive Oxygen Species] which affects activation of cysteine-type endopeptidase activity], in HCT116 Cells (PMID 23660334)
- [sanguinarine results in increased chemical synthesis of Reactive Oxygen Species] which affects activation of cysteine-type endopeptidase activity, in HCT116 Cells (PMID 23660334)
- Reactive Oxygen Species results in increased activation of protein kinase B activity, in Hematopoietic Stem Cells, Cells, Cultured (PMID 20523355)
- Reactive Oxygen Species results in increased activation of protein kinase B activity, in Erythroblasts, Cell Line, Tumor (PMID 20523355)
- 14-hydroxy-4,14-retro-retinol promotes the reaction [[[Reactive Oxygen Species results in increased activity of PRKCA protein] which results in increased activation of protein kinase C activity] which results in increased protein kinase C signaling], in NIH 3T3 Cells (PMID 11099483)
- [[Reactive Oxygen Species results in increased activity of PRKCA protein] which results in increased activation of protein kinase C activity] which results in increased protein kinase C signaling, in NIH 3T3 Cells (PMID 11099483)
- Dexamethasone inhibits the reaction [Reactive Oxygen Species results in increased apoptotic process], in Neutrophils, Cells, Cultured (PMID 12238564)
- diphenyleneiodonium inhibits the reaction [[[Docetaxel results in increased abundance of Reactive Oxygen Species] which results in increased activity of CASP3 protein] which results in increased apoptotic process], in HL-60 Cells (PMID 15331178)
- diphenyleneiodonium inhibits the reaction [[[Docetaxel results in increased abundance of Reactive Oxygen Species] which results in increased activity of CASP3 protein] which results in increased apoptotic process], in K562 Cells (PMID 15331178)
- [[Docetaxel results in increased abundance of Reactive Oxygen Species] which results in increased activity of CASP3 protein] which results in increased apoptotic process, in HL-60 Cells (PMID 15331178)
- [HBEGF protein mutant form results in increased abundance of Reactive Oxygen Species] which results in increased apoptotic process, in Heart, Myoblasts, Cell Line (PMID 19193634)
- Pentoxifylline inhibits the reaction [Reactive Oxygen Species results in decreased apoptotic process], in Skin, T-Lymphocytes, Cell Line, Tumor (PMID 18851957)
- Reactive Oxygen Species affects apoptotic process, in Breast, Cell Line, Tumor (PMID 16497787)
- Reactive Oxygen Species results in decreased apoptotic process, in Skin, T-Lymphocytes, Cell Line, Tumor (PMID 18851957)
- Reactive Oxygen Species results in increased apoptotic process, in Neutrophils, Cells, Cultured (PMID 12238564)
- [Selenomethionine results in increased abundance of Reactive Oxygen Species] which results in increased apoptotic process, in Lung, Cell Line, Tumor (PMID 20680277)
- [Sulindac results in increased abundance of Reactive Oxygen Species] which results in increased apoptotic process, in Myeloid Cells, Cell Line, Tumor (PMID 17136320)
- Acetylcysteine inhibits the reaction [[Vorinostat results in increased abundance of Reactive Oxygen Species] which results in increased autophagy], in Jurkat Cells (PMID 20543569)
- [Ethylmercury Compounds results in increased abundance of Reactive Oxygen Species] which results in increased autophagy, in Kidney Tubules, Proximal, Cell Line (PMID 27511942)
- Reactive Oxygen Species inhibits the reaction [S100A8 protein results in increased autophagy], in HL-60 Cells (PMID 21971985)
- [Reactive Oxygen Species results in decreased localization of S100A8 protein] which results in increased autophagy, in HL-60 Cells (PMID 21971985)
- [Vorinostat results in increased abundance of Reactive Oxygen Species] which results in increased autophagy, in Jurkat Cells (PMID 20543569)
- [Hydrogen Peroxide results in increased abundance of Reactive Oxygen Species] which affects cell cycle, in MCF-7 Cells (PMID 24489904)
- 14-hydroxy-4,14-retro-retinol inhibits the reaction [[[anhydrovitamin A results in increased positive regulation of reactive oxygen species biosynthetic process] which results in increased abundance of Reactive Oxygen Species] which results in increased cell death], in Precursor Cells, B-Lymphoid, Cell Line (PMID 10463596)
- [[2,3,5-(triglutathion-S-yl)hydroquinone results in increased abundance of Reactive Oxygen Species] which results in increased activity of PARP1 protein] which results in increased cell death, in Kidney Tubules, Proximal, Epithelial Cells, Cell Line (PMID 24752504)
- Acetylcysteine inhibits the reaction [[Vorinostat results in increased abundance of Reactive Oxygen Species] which results in increased cell death], in T-Lymphocytes, Cell Line, Tumor (PMID 11535817)
- alpha-Tocopherol inhibits the reaction [[[anhydrovitamin A results in increased positive regulation of reactive oxygen species biosynthetic process] which results in increased abundance of Reactive Oxygen Species] which results in increased cell death], in Precursor Cells, B-Lymphoid, Cell Line (PMID 10463596)
- [[anhydrovitamin A results in increased positive regulation of reactive oxygen species biosynthetic process] which results in increased abundance of Reactive Oxygen Species] which results in increased cell death, in Precursor Cells, B-Lymphoid, Cell Line (PMID 10463596)
- Carbonyl Cyanide m-Chlorophenyl Hydrazone inhibits the reaction [[Vorinostat results in increased abundance of Reactive Oxygen Species] which results in increased cell death], in T-Lymphocytes, Cell Line, Tumor (PMID 11535817)
- pyrrolidine dithiocarbamic acid inhibits the reaction [[Vorinostat results in increased abundance of Reactive Oxygen Species] which results in increased cell death], in T-Lymphocytes, Cell Line, Tumor (PMID 11535817)
- Reactive Oxygen Species results in increased cell death, in T-Lymphocytes, Cell Line, Tumor (PMID 19258503)
- Vitamin A inhibits the reaction [[[anhydrovitamin A results in increased positive regulation of reactive oxygen species biosynthetic process] which results in increased abundance of Reactive Oxygen Species] which results in increased cell death], in Precursor Cells, B-Lymphoid, Cell Line (PMID 10463596)
- [Vorinostat results in increased abundance of Reactive Oxygen Species] which results in increased cell death, in T-Lymphocytes, Cell Line, Tumor (PMID 11535817)
- Reactive Oxygen Species affects cell differentiation, in Breast, Cell Line, Tumor (PMID 16497787)
- Acetylcysteine inhibits the reaction [[carbonylcyanide 4-trifluoromethoxyphenylhydrazone results in increased abundance of Reactive Oxygen Species] which results in decreased cell population proliferation], in Fibroblasts, Cells, Cultured (PMID 17697939)
- [carbonylcyanide 4-trifluoromethoxyphenylhydrazone results in increased abundance of Reactive Oxygen Species] which results in decreased cell population proliferation, in Fibroblasts, Cells, Cultured (PMID 17697939)
- [Hydrogen Peroxide results in increased abundance of Reactive Oxygen Species] which results in decreased cell population proliferation, in MCF-7 Cells (PMID 24489904)
- [Resveratrol affects cell redox homeostasis] which affects the abundance of Reactive Oxygen Species, in Human Umbilical Vein Endothelial Cells (PMID 31151226)
- EUK-172 inhibits the reaction [[Hydrogen Peroxide results in increased abundance of Reactive Oxygen Species] which results in increased cellular lipid catabolic process], in Neuroepithelial Cells, Cell Line, Tumor (PMID 23041154)
- [Hydrogen Peroxide results in increased abundance of Reactive Oxygen Species] which results in increased cellular lipid catabolic process, in Neuroepithelial Cells, Cell Line, Tumor (PMID 23041154)
- [6-hydroxy-2,5,7,8-tetramethylchroman-2-carboxylic acid binds to Reactive Oxygen Species] which results in increased cellular oxidant detoxification, in Skin, Melanocytes, Cell Line, Tumor (PMID 30555576)
- [Acetylcysteine binds to Reactive Oxygen Species] which results in increased cellular oxidant detoxification, in Skin, Melanocytes, Cell Line, Tumor (PMID 30555576)
- [Acetylcysteine results in increased cellular oxidant detoxification] inhibits the reaction [[epothilone A co-treated with Metformin] results in increased abundance of Reactive Oxygen Species], in Hep G2 Cells (PMID 29117515)
- [Acetylcysteine results in increased cellular oxidant detoxification] inhibits the reaction [[epothilone A co-treated with Metformin] results in increased abundance of Reactive Oxygen Species], in Ovary, Cell Line, Tumor (PMID 29117515)
- [Acetylcysteine results in increased cellular oxidant detoxification] inhibits the reaction [epothilone A results in increased abundance of Reactive Oxygen Species], in Hep G2 Cells (PMID 29117515)
- [Acetylcysteine results in increased cellular oxidant detoxification] inhibits the reaction [epothilone A results in increased abundance of Reactive Oxygen Species], in Ovary, Cell Line, Tumor (PMID 29117515)
- [Acetylcysteine results in increased cellular oxidant detoxification] which results in decreased abundance of Reactive Oxygen Species, in Hep G2 Cells (PMID 29117515)
- [Acetylcysteine results in increased cellular oxidant detoxification] which results in decreased abundance of Reactive Oxygen Species, in Ovary, Cell Line, Tumor (PMID 29117515)
- [Acetylcysteine results in increased cellular oxidant detoxification] which results in decreased abundance of Reactive Oxygen Species, in A549 Cells (PMID 31518571)
- [Acetylcysteine results in increased cellular oxidant detoxification] which results in decreased abundance of Reactive Oxygen Species, in Epidermis, Cell Line, Tumor (PMID 31433961)
- [Ascorbic Acid results in increased cellular oxidant detoxification] which results in decreased abundance of Reactive Oxygen Species, in PC-3 Cells (PMID 31433962)
- [CAT protein results in increased cellular oxidant detoxification] which results in decreased abundance of Reactive Oxygen Species, in U937 Cells (PMID 30576621)
- cyanidin-3-O-beta-glucopyranoside inhibits the reaction [[Palmitic Acid results in increased cellular response to fatty acid] results in increased abundance of [Reactive Oxygen Species co-treated with Reactive Nitrogen Species]], in Human Umbilical Vein Endothelial Cells (PMID 26422990)
- [Palmitic Acid results in increased cellular response to fatty acid] results in increased abundance of [Reactive Oxygen Species co-treated with Reactive Nitrogen Species], in Human Umbilical Vein Endothelial Cells (PMID 26422990)
- [dimethoxyethyl phthalate results in increased cellular response to oxidative stress] which results in increased abundance of Reactive Oxygen Species, in Hep G2 Cells (PMID 34214916)
- [Hydrogen Peroxide affects cellular response to oxidative stress] which results in increased abundance of Reactive Oxygen Species, in Skin, Fibroblasts, Cells, Cultured (PMID 35759867)
- inotodiol inhibits the reaction [[Hydrogen Peroxide affects cellular response to oxidative stress] which results in increased abundance of Reactive Oxygen Species], in Skin, Fibroblasts, Cells, Cultured (PMID 35759867)
- [Tetrachloroethylene results in increased cellular response to oxidative stress] which results in increased abundance of Reactive Oxygen Species, in B-Lymphocytes (PMID 35156261)
- [Arsenic Trioxide results in increased abundance of Reactive Oxygen Species] which results in increased cellular response to reactive oxygen species, in Liver, Hep G2 Cells (PMID 32017938)
- [Cadmium results in increased abundance of Reactive Oxygen Species] which results in increased cellular response to redox state, in Osteoblasts (PMID 31756223)
- [[[Cadmium results in increased abundance of Reactive Oxygen Species] which results in increased cellular response to redox state] which results in increased negative regulation of catalase activity] which results in decreased activity of CAT protein, in Osteoblasts (PMID 31756223)
- [[Cadmium results in increased abundance of Reactive Oxygen Species] which results in increased cellular response to redox state] which results in increased negative regulation of superoxide dismutase activity, in Osteoblasts (PMID 31756223)
- [Lead results in increased abundance of Reactive Oxygen Species] which results in increased cellular response to redox state, in Osteoblasts (PMID 31756223)
- [[[Lead results in increased abundance of Reactive Oxygen Species] which results in increased cellular response to redox state] which results in increased negative regulation of catalase activity] which results in decreased activity of CAT protein, in Osteoblasts (PMID 31756223)
- [[Lead results in increased abundance of Reactive Oxygen Species] which results in increased cellular response to redox state] which results in increased negative regulation of superoxide dismutase activity, in Osteoblasts (PMID 31756223)
- [NFE2L2 results in decreased cellular response to UV-B] which results in decreased chemical synthesis of Reactive Oxygen Species, in HaCaT Cells (PMID 36063024)
- [8-((4-chlorophenyl)thio)cyclic-3',5'-AMP affects cellular response to X-ray] which results in increased abundance of Reactive Oxygen Species, in Blood, Cell Line, Tumor (PMID 38042493)
- Acetylcysteine inhibits the reaction [[8-((4-chlorophenyl)thio)cyclic-3',5'-AMP affects cellular response to X-ray] which results in increased abundance of Reactive Oxygen Species], in Blood, Cell Line, Tumor (PMID 38042493)
- Acetylcysteine inhibits the reaction [[Colforsin affects cellular response to X-ray] which results in increased abundance of Reactive Oxygen Species], in Blood, Cell Line, Tumor (PMID 38042493)
- [[Acetylcysteine results in decreased cellular response to X-ray] which affects reactive oxygen species metabolic process] which results in decreased abundance of Reactive Oxygen Species, in Neurons, Cell Line, Tumor (PMID 36796651)
- [Colforsin affects cellular response to X-ray] which results in increased abundance of Reactive Oxygen Species, in Blood, Cell Line, Tumor (PMID 38042493)
- [1-Methyl-4-phenylpyridinium results in increased detection of oxidative stress] which results in increased abundance of Reactive Oxygen Species, in Neurons, Cell Line, Tumor (PMID 34783303, 35481549)
- 2-(1,3-benzodioxol-5-yl)-N-(5-methyl-4-(1-(2-methylbenzoyl)-2,3-dihydroindol-5-yl)-1,3-thiazol-2-yl)acetamide affects the reaction [BRD4 protein affects the reaction [[Hydrogen Peroxide results in increased detection of oxidative stress] which results in increased abundance of Reactive Oxygen Species]], in Trophoblasts, Cell Line, Transformed (PMID 33094643)
- 2,2',4,4'-tetrabromodiphenyl ether promotes the reaction [[Cadmium results in increased detection of oxidative stress] which results in increased abundance of Reactive Oxygen Species], in HEK293 Cells, Intracellular Space (PMID 37357614)
- [2,2',4,4'-tetrabromodiphenyl ether results in increased detection of oxidative stress] which results in increased abundance of Reactive Oxygen Species, in HEK293 Cells, Intracellular Space (PMID 37357614)
- 2-(4-morpholinyl)-8-phenyl-4H-1-benzopyran-4-one promotes the reaction [[deoxynivalenol results in increased detection of oxidative stress] which results in increased abundance of Reactive Oxygen Species], in Prostate, Epithelial Cells, Cell Line, Transformed (PMID 34677630)
- [2-(4-morpholinyl)-8-phenyl-4H-1-benzopyran-4-one results in increased detection of oxidative stress] which results in increased abundance of Reactive Oxygen Species, in Prostate, Epithelial Cells, Cell Line, Transformed (PMID 34677630)
- [25-hydroxycholesterol results in increased detection of oxidative stress] which results in increased abundance of Reactive Oxygen Species, in Trophoblasts, Cell Line, Transformed, Mitochondria (PMID 39197811)
- 2-methyl-2H-pyrazole-3-carboxylic acid (2-methyl-4-o-tolylazophenyl)amide inhibits the reaction [[hydroquinone results in increased detection of oxidative stress] which results in increased abundance of Reactive Oxygen Species], in Lymphocytes, Cell Line, Transformed, Intracellular Space (PMID 36646296)
- [4-vinyl-1-cyclohexene dioxide results in increased detection of oxidative stress] which results in increased abundance of Reactive Oxygen Species, in Granulosa Cells, Cell Line, Transformed, Intracellular Space (PMID 37182589)
- 6-hydroxy-2,5,7,8-tetramethylchroman-2-carboxylic acid inhibits the reaction [[6-iodo-5-hydroxy-eicosatrienoic acid, delta-lactone results in increased detection of oxidative stress] which results in increased abundance of Reactive Oxygen Species], in Thyroid Epithelial Cells, Cell Line, Tumor, Intracellular Space (PMID 28993239)
- 6-hydroxy-2,5,7,8-tetramethylchroman-2-carboxylic acid inhibits the reaction [[6-iodo-5-hydroxy-eicosatrienoic acid, delta-lactone results in increased detection of oxidative stress] which results in increased abundance of Reactive Oxygen Species], in Thyroid Gland, Cell Line, Tumor, Intracellular Space (PMID 28993239)
- [6-iodo-5-hydroxy-eicosatrienoic acid, delta-lactone results in increased detection of oxidative stress] which results in increased abundance of Reactive Oxygen Species, in Thyroid Epithelial Cells, Cell Line, Tumor, Intracellular Space (PMID 28993239)
- [6-iodo-5-hydroxy-eicosatrienoic acid, delta-lactone results in increased detection of oxidative stress] which results in increased abundance of Reactive Oxygen Species, in Thyroid Gland, Cell Line, Tumor, Intracellular Space (PMID 28993239)
- Acetylcysteine inhibits the reaction [[6-iodo-5-hydroxy-eicosatrienoic acid, delta-lactone results in increased detection of oxidative stress] which results in increased abundance of Reactive Oxygen Species], in Thyroid Epithelial Cells, Cell Line, Tumor, Intracellular Space (PMID 28993239)
- Acetylcysteine inhibits the reaction [[6-iodo-5-hydroxy-eicosatrienoic acid, delta-lactone results in increased detection of oxidative stress] which results in increased abundance of Reactive Oxygen Species], in Thyroid Gland, Cell Line, Tumor, Intracellular Space (PMID 28993239)
- Acetylcysteine inhibits the reaction [[arsenite affects detection of oxidative stress] which results in increased abundance of Reactive Oxygen Species], in Bronchi, Epithelial Cells, Cell Line, Intracellular Space (PMID 32030632)
- Acetylcysteine inhibits the reaction [[bisphenol A results in increased detection of oxidative stress] which results in increased abundance of Reactive Oxygen Species], in Insulin-Secreting Cells, Cell Line, Transformed (PMID 35461094)
- Acetylcysteine inhibits the reaction [[[Cadmium Chloride results in increased abundance of Cadmium] which results in increased detection of oxidative stress] which results in increased abundance of Reactive Oxygen Species], in Kidney Tubules, Proximal, Cell Line, Transformed, Mitochondria (PMID 35413622)
- Acetylcysteine inhibits the reaction [[Diethylhexyl Phthalate results in increased detection of oxidative stress] which results in increased abundance of Reactive Oxygen Species], in Thyroid Gland, Epithelial Cells, Cell Line, Transformed (PMID 28065941)
- Acetylcysteine inhibits the reaction [[Glycyrrhizic Acid results in increased detection of oxidative stress] which results in increased abundance of Reactive Oxygen Species], in Cervix Uteri, Cell Line, Tumor, Intracellular Space (PMID 35844403)
- Acetylcysteine inhibits the reaction [[Imatinib Mesylate results in increased detection of oxidative stress] which results in increased abundance of Reactive Oxygen Species], in Hep G2 Cells (PMID 35190838)
- Acetylcysteine inhibits the reaction [[ovatodiolide results in increased detection of oxidative stress] which results in increased abundance of Reactive Oxygen Species], in K562 Cells, Intracellular Space (PMID 38000454)
- Acetylcysteine inhibits the reaction [[Particulate Matter results in increased detection of oxidative stress] which results in increased abundance of Reactive Oxygen Species], in HaCaT Cells (PMID 39547318)
- [Aflatoxin B1 results in increased detection of oxidative stress] which results in increased abundance of Reactive Oxygen Species, in Liver, Cell Line, Spheroids, Cellular (PMID 36941454)
- [[Air Pollutants results in increased abundance of Particulate Matter] which results in increased detection of oxidative stress] which results in increased abundance of Reactive Oxygen Species, in Olfactory Mucosa, Cells, Cultured, Intracellular Space (PMID 32487172)
- [Amiodarone results in increased detection of oxidative stress] which results in increased abundance of Reactive Oxygen Species, in Liver, Cell Line (PMID 37046073)
- Amlodipine inhibits the reaction [[Iohexol results in increased detection of oxidative stress] which results in increased abundance of Reactive Oxygen Species], in Kidney Tubules, Proximal, Cell Line, Transformed, Intracellular Space (PMID 36207783)
- Anisomycin inhibits the reaction [rutecarpine inhibits the reaction [[Glucose results in increased detection of oxidative stress] which results in increased abundance of Reactive Oxygen Species]], in Myocytes, Cardiac, Cell Line (PMID 36928891)
- [Arsenic results in increased detection of oxidative stress] which results in increased abundance of Reactive Oxygen Species, in Bronchi, Epithelial Cells, Cell Line, Transformed (PMID 38723480)
- [Arsenic Trioxide results in increased detection of oxidative stress] which results in increased abundance of Reactive Oxygen Species, in MCF-7 Cells (PMID 36442592)
- [arsenite affects detection of oxidative stress] which results in increased abundance of Reactive Oxygen Species, in Bronchi, Epithelial Cells, Cell Line, Intracellular Space (PMID 32030632)
- Ascorbic Acid inhibits the reaction [[Vehicle Emissions affects detection of oxidative stress] which results in increased abundance of Reactive Oxygen Species], in Lung, Epithelial Cells, Cell Line, Tumor (PMID 34601066)
- [astaxanthine results in increased detection of oxidative stress] which results in increased abundance of Reactive Oxygen Species, in Pleural Cavity, Cell Line, Tumor (PMID 37345684)
- ATF5 protein inhibits the reaction [[[lead acetate results in increased abundance of Lead] which results in increased detection of oxidative stress] which results in increased abundance of Reactive Oxygen Species], in Neurons, Cell Line, Tumor (PMID 39547369)
- ATG5 protein affects the reaction [[Nanotubes, Carbon results in increased detection of oxidative stress] which results in increased abundance of Reactive Oxygen Species], in Lung, Cell Line, Tumor, Intracellular Space (PMID 39033796)
- ATM protein affects the reaction [[sodium arsenite results in increased detection of oxidative stress] which results in increased abundance of Reactive Oxygen Species], in Fibroblasts, Cell Line (PMID 38096740)
- ATM protein mutant form promotes the reaction [[sodium arsenite results in increased detection of oxidative stress] which results in increased abundance of Reactive Oxygen Species], in Fibroblasts, Cell Line (PMID 38096740)
- ATM protein mutant form promotes the reaction [[sodium arsenite results in increased detection of oxidative stress] which results in increased abundance of Reactive Oxygen Species], in Fibroblasts, Cell Line, Mitochondria (PMID 38096740)
- [[ATM protein mutant form results in increased susceptibility to sodium arsenite] which results in increased detection of oxidative stress] which results in increased abundance of Reactive Oxygen Species, in Fibroblasts, Cell Line, Mitochondria (PMID 38096740)
- BACE1-AS affects the reaction [[1-Methyl-4-phenylpyridinium results in increased detection of oxidative stress] which results in increased abundance of Reactive Oxygen Species], in Neurons, Cell Line, Tumor (PMID 35481549)
- [bisphenol A results in increased detection of oxidative stress] which results in increased abundance of Reactive Oxygen Species, in Insulin-Secreting Cells, Cell Line, Transformed (PMID 35461094)
- [bisphenol A results in increased detection of oxidative stress] which results in increased abundance of Reactive Oxygen Species, in Ovary, Granulosa Cells, Cell Line, Tumor, Intracellular Space (PMID 38421590)
- [bisphenol A results in increased detection of oxidative stress] which results in increased abundance of Reactive Oxygen Species, in Colon, Cell Line (PMID 36633214)
- BRD4 protein affects the reaction [[Hydrogen Peroxide results in increased detection of oxidative stress] which results in increased abundance of Reactive Oxygen Species], in Trophoblasts, Cell Line, Transformed (PMID 33094643)
